A scenario is the conversion of a defined substrate into a defined product. Each reaction list is pooled over the scenarios named above it and their alternative paths, so a single conversion may use only some of its reactions.

Scenario: AcetylCoA and Glyoxylate to Oxaloacetate
  NAD + L-Malate <=> NADH + Oxaloacetate + H+ (EC 1.1.1.299, 1.1.1.37)
  CoA + H+ + Citrate <=> H2O + Acetyl-CoA + Oxaloacetate (EC 2.3.3.1, 2.3.3.16, 2.3.3.3)
  2 Acetyl-CoA <=> CoA + Acetoacetyl-CoA (EC 2.3.1.9)
  4-Hydroxy-2-oxoglutarate <=> Pyruvate + Glyoxalate (EC 4.1.3.16, 4.1.3.42)
  CoA + H+ + L-Malate <=> H2O + Acetyl-CoA + Glyoxalate (EC 2.3.3.9, 4.1.3.2)
  Malyl-CoA <=> Acetyl-CoA + Glyoxalate (EC 4.1.3.24)
  Isocitrate <=> Succinate + Glyoxalate (EC 4.1.3.1)
  Citrate <=> H2O + cis-Aconitate (EC 4.2.1.3, 4.2.1.4)
  Isocitrate <=> H2O + cis-Aconitate (EC 4.2.1.3)

Scenario: AcetylCoA and Oxaloacetate to Succinate and Glyoxylate
  NAD + L-Malate <=> NADH + Oxaloacetate + H+ (EC 1.1.1.299, 1.1.1.37)
  CoA + H+ + Citrate <=> H2O + Acetyl-CoA + Oxaloacetate (EC 2.3.3.1, 2.3.3.16, 2.3.3.3)
  Isocitrate <=> Succinate + Glyoxalate (EC 4.1.3.1)
  Citrate <=> H2O + cis-Aconitate (EC 4.2.1.3, 4.2.1.4)
  Isocitrate <=> H2O + cis-Aconitate (EC 4.2.1.3)

Name of this SEED subsystem: Glyoxylate bypass